Pathway figure: Synthesis of Phosphatidylethanolamine (PE) and Phosphatidylcholine (PC) through the Kennedy Pathway in Plants
Paper: Arabidopsis Serine Decarboxylase Mutants Implicate the Roles of Ethanolamine in Plant Growth and Development. Yerim Kwon, et al. Int J Mol Sci. 2012;13(3):3176-3188. PMC3317708, F1

Caption: Synthesis of Phosphatidylethanolamine (PE) and Phosphatidylcholine (PC) through the Kennedy Pathway in Plants. Etn-P, phosphoethanolamine; Etn-CDP, cytidine-diphosphoethanolamine; Cho-P, phosphocholine; Cho-CDP, cytidine-diphosphocholine; PE, phosphatidylethanolamine; PC, phosphatidylcholine; PS, phosphatidylserine.
